RHEA:68400: (2E,6E)-farnesyl diphosphate = gamma-gurjunene + diphosphate

Left side:
- (2E,6E)-farnesyl diphosphate [2-trans,6-trans-farnesyl diphosphate(3−)]: CHEBI:175763; formula C15H25O7P2, charge -3; SMILES CC(C)=CCC/C(C)=C/CC/C(C)=C/COP(=O)([O-])OP(=O)([O-])[O-]
Right side:
- gamma-gurjunene [γ-gurjunene]: CHEBI:178033; formula C15H24, charge 0; SMILES C=C(C)C1C=C2C(C)CCC2C(C)CC1
- diphosphate [diphosphate(3−)]: CHEBI:33019; formula HO7P2, charge -3; SMILES O=P([O-])([O-])OP(=O)([O-])O
Reaction SMILES (left to right): CC(C)=CCC/C(C)=C/CC/C(C)=C/COP(=O)([O-])OP(=O)([O-])[O-]>>C=C(C)C1C=C2C(C)CCC2C(C)CC1.O=P([O-])([O-])OP(=O)([O-])O
Status: approved, chemically balanced.

Enzymes curated in Swiss-Prot (2 proteins, 2 organisms):
- Solanum habrochaites (Wild tomato) (Lycopersicon hirsutum): TPS17, Terpene synthase 17 (G8H5N0; physiological direction left-to-right; experimental; PMID:21818683)
- Solanum lycopersicum (Tomato) (Lycopersicon esculentum): TPS17, Terpene synthase 17 (G5CV52; physiological direction left-to-right; experimental; PMID:21818683)

Literature: PMID:21818683
